Regulated entity: SYNCRIP
Type: protein
Organism: Homo sapiens
Identifier: O60506
Protein name: Heterogeneous nuclear ribonucleoprotein Q

Curated causal relations that act on it:
1. FGFR1 (Fibroblast growth factor receptor 1) down-regulates SYNCRIP by phosphorylation at Tyr373 (RVKKLKDyAFIHFDE).
  Evidence (PMID 12601080; Homo sapiens): Novel in vivo tyrosine phosphorylation sites were found in the fgfr-1, phospholipase cgamma, p90 ribosomal s6 kinase, cortactin, and ns-1-associated protein-1. Syncrip, was very recently found to be phosphorylated in response to insulin treatment of 3t3-l1 adipocytes (32). Phosphorylation of syncrip was accommodated by the insulin receptor tyrosine kinase in vitro but was inhibited upon binding of rna. Tyrosine phosphorylation at tyr-373 in the third rna recognition motif domain of nsap1/syncrip can possibly influence its rna binding properties and thus link fgfr-1 signaling to mrna metabolism.